Metabolic pathway networks, according to KEGG database data
Evaluation of the Metabolic Effects of Hydrogen Sulfide on the Development of Bombyx mori (Lepidoptera: Bombycidae), Using Liquid Chromatography-Mass Spectrometry-Based Metabolomics. Yu-Yao Cao, et al. J Insect Sci. 2020 Mar;20(2):4. PMC7071785, F7

Overview of metabolic pathway networks, according to KEGG database data. Red and blue represent high and low levels of metabolites, respectively.

Automatic matches of the figure's words to Homo sapiens gene names (unchecked): SLC25A1, MFAP1, SUMO1
